A KEGG ortholog group

## Functional classification
- KEGG Orthology (KO) > Not Included in Pathway or Brite > Unclassified: metabolism > Enzymes with EC numbers
- Enzymes > 1. Oxidoreductases > 1.2  Acting on the aldehyde or oxo group of donors > 1.2.7  With an iron-sulfur protein as acceptor > 1.2.7.10  oxalate oxidoreductase

The ortholog described above: oxalate oxidoreductase subunit delta
KEGG ortholog K19072
Symbol: oorD
EC: 1.2.7.10

## Cross-references
- COG: COG1144

## References
- Pierce E et al. Identification and characterization of oxalate oxidoreductase, a novel thiamine pyrophosphate-dependent 2-oxoacid oxidoreductase that enables anaerobic growth on oxalate. J Biol Chem 285:40515-24 (2010) doi:10.1074/jbc.M110.155739
